Reactions and enzymes of one metabolic pathway
-  (EC 1.6.5); NAD(P)H dehydrogenase (quinone) (EC 1.6.5.2) [Homo sapiens NQO1; Mus musculus Nqo1; Escherichia coli K-12 chrR, kefF, kefG, nfsB, wrbA, qorB; Arabidopsis thaliana FQR1, At4g27270, At4g36750, At5g58800, NQR]; NADH:quinone reductase (non-electrogenic) (EC 1.6.5.9) [Saccharomyces cerevisiae S288C NDE1, NDE2, NDI1; Escherichia coli K-12 ndh; Arabidopsis thaliana NDA1, NDA2, NDB1, NDB2, NDB3, NDB4, NDC1]; NADH:ubiquinone reductase (H+-translocating) (EC 7.1.1.2) [Homo sapiens NDUFS1, NDUFS2, NDUFS3, NDUFS7, NDUFS8, NDUFV1, NDUFV2, MT-ND1, MT-ND2, MT-ND3, MT-ND4L, MT-ND4; Mus musculus Ndufs1, Ndufs2, Ndufs3, Ndufs7, Ndufs8, Ndufv1, Ndufv2, Mtnd1, mt-Nd2, mt-Nd3, Mtnd4l, Mtnd4; Arabidopsis thaliana At1g79010, At1g16700, EMB1467, NAD7, NAD9, At5g11770, At5g08530, At4g02580, ND1, ND2, ND3, ND4L; Bacillus subtilis subsp. subtilis str. 168 ahpF]; NADH:ubiquinone reductase (Na+-transporting) (EC 7.2.1.1): vitamin K2 + NADH = reduced vitamin K2 + NAD+
   note: natural substrates
   ids: KEGG R02964; MetaCyc RXN-20991,RXN0-5388,RXN0-7123; BRENDA BS260199_WOP,BS389339
- nitrate reductase (quinone) (EC 1.7.5.1) [Escherichia coli K-12 narG, narH, narI, narV, narY, narZ; Bacillus subtilis subsp. subtilis str. 168 narG, narH, narI]: nitrate + menaquinol = nitrite + menaquinone + H2O
   note: natural substrates
   ids: MetaCyc RXN-16471,RXN0-3501; BRENDA BS406128
Gene names in square brackets are Swiss-Prot proteins with that EC number.

Pathway: nitrate reduction VIII (dissimilatory) (MetaCyc pathway; reactions matched in BKMS-react)